Network analysis
Characterization and Anti-Allergic Mechanisms of Bioactive Compounds in a Traditional Chinese Medicine Prescription Using UHPLC-Q-TOF-MS/MS, Network Pharmacology and Computational Simulations. Liang Hong, et al. Pharmaceuticals (Basel). 2025 Oct;18(10). PMC12566646, F4

Network analysis. Compared to anti-allergic drugs, ACP treatment for allergic diseases has (A) a unique key pathway-target network, (B) a unique core target-compound network, illustrating the potential interactions between unique targets (blue nodes) and their corresponding compounds (green nodes). (C) a common key pathway-target network, and (D) a common core target-compound network, illustrating the potential interactions between common targets (blue nodes) and their corresponding compounds (green nodes). Red nodes are pathways, blue nodes are targets, and green nodes are compounds

Candidate Homo sapiens genes, from OCR of the figure and alias matching: PER2, CCND1, AKT1, PRKCA, TNF, VEGFA, CCND2, PDGFRA, RHOA, CHUK, FGFR1, GRB2, JUN, MAPK1, MAPK14, ADORA1, BRAF, CASP3, PIK3CD, PIK3R1, PTGER2, MAPK8, PIK3CB, PIK3CA, PTPN6, MTOR, PPARA, ICAM1, RELA, DRD2, PTPN11, DRD1, TYK2, RORA, EDNRA, GRIA1, NTRK2, PRKCB, NTRK1, PRF1, PARP2, MAPK3, NFKB1, TGFB1, HLA-DRB1, ABR, HPGDS, ALOX5, TBXAS1, ADRA2B, TBXA2R, ADRA1D, ADRA2A, ADRA1A, ADRB1
